Reaction: 5-O-phosphonato-alpha-D-ribofuranosyl diphosphate(5-) (CHEBI:58017) + adenine (CHEBI:16708) => adenosine 5'-monophosphate(2-) (CHEBI:456215) + diphosphate(3-) (CHEBI:33019)

Mechanism proposal 1 (rating 2 of 3): In the proposed Sn1 mechanism, Glu100 functions as a general base to deprotonate N7 of adenine. This enables the N7 of adenine to nucleophilically attack the electrophilic carbon. The reaction passes through an oxacarbenium-like transition state in which the Mg2+ ion and Arg 63 stabilise accumulation of negative charge on the pyrophosphate leaving group.
Step 1. Glu100 deprotonates N7 of adenine, increasing the base's nucleophilicity to attack the anomeric carbon on the ribose sugar in an SN1 like reaction with an oxocarbeniom ion like transition state which is stabilised by Arg63.
Step 2. Glu100 is deprotonated by the pyrophosphate product.
Chemical components: inferred reaction step, overall product formed, bimolecular nucleophilic substitution, native state of enzyme regenerated, overall reactant used, proton transfer
References: (PMID:11535055); (PMID:12171925); (PMID:29046144); (PMID:19819904)

Mechanism proposal 2 (rating 2 of 3): In the proposed Sn1 reaction, there is bond cleavage between the ribose and the pyrophosphate to form an oxocarbenium ion intermediate. This intermediate is subsequently attacked by N7 nucleophile on the adenine. Arg63 still stabilises the negatively charged pyrophosphate leaving group.
Step 1. Leaving group departure before nucleobase approaches.
Step 2. Glu100 activates N7 by deprotonation to behave as a nucleophile and attack the oxocarbenium ion intermediate.
Step 3. Pyrophosphate deprotonates Glu100 to regenerate active site.
Chemical components: bimolecular nucleophilic addition, elimination (not covered by the Ingold mechanisms), inferred reaction step, overall product formed, native state of enzyme regenerated, heterolysis, overall reactant used, intermediate formation, proton transfer
References: (PMID:12171925); (PMID:11535055); (PMID:29046144); (PMID:19819904); (PMID:18399692)

Catalytic residues:
- Arg63 (Arg63 in PDB 1l1r chain A, CATH 3.40.50.2020): electrostatic stabiliser
- Glu100 (Glu100 in PDB 1l1r chain A, CATH 3.40.50.2020): proton acceptor, proton donor

The enzyme is adenine phosphoribosyltransferase (EC 2.4.2.7), M-CSA entry 802. Reference protein: Q967M2.
Adenine phosphoribosyltransferase (APRTase) catalyses the reversible Mg2+ dependent reaction of adenine with 5-phospho-alpha-D-ribosyl-1-pyrophosphate (PRPP) to produce AMP and pyrophosphate. This reaction is important in adenine salvage and recycling, and the enzyme is present in species ranging from bacteria to mammals. In humans, APRTase has the sole metabolic function of recycling adenine formed in the polyamine pathway, and the effects of APRTase deficiency are relatively mild. Some protozoan parasite, including Giardia lamblia, are deficient in de novo purine synthesis and so purine uptake from the host and the APRTase reaction are especially important in these organisms.
